Organism: Homo sapiens
Assembly: Heterodimer

Components:
- DDIT3 (DNA damage-inducible transcript 3 protein, UniProt P35638), 1 copy
- BATF2 (Basic leucine zipper transcriptional factor ATF-like 2, UniProt Q8N1L9), 1 copy

Evidence: physical interaction evidence used in manual assertion (ECO:0000353); intact:EBI-26586009
References: PMID 28186491, PMID 23661758

Complex: bZIP transcription factor complex, BATF2-DDIT3
Complex Portal accession: CPX-7064
Also called: CHOP-BATF2 complex; DDIT3-BATF2 transcription factor complex

Transcription factor complex which binds to a specific DNA consensus sequence to regulate transcription. The DNA recognition sequence depends on the composition of the bZIP dimer with the complex either binding to the preferred region of one of the partners or to a novel bZIP cognate site.

Properties: Dimerization is mediated by the basic leucine-zipper (bZIP) 60-80 amino acid domain, consisting of a highly conserved DNA binding basic region and a more diversified leucine zipper dimerization region. The latter domain adopts an alpha helical structure where leucine, or leucine-like, side chains line up on the same side of the helix and interact with the alpha helix of the leucine zipper of the other family member to enable dimer formation. DNA binding specificity appears to be linked to low-affinity binding sites which guide transcription factors to their cognate target sites.

Gene Ontology: regulation of transcription by RNA polymerase II (GO:0006357); nucleus (GO:0005634); RNA polymerase II transcription regulatory region sequence-specific DNA binding (GO:0000977); DNA-binding transcription factor activity, RNA polymerase II-specific (GO:0000981); RNA polymerase II transcription regulator complex (GO:0090575)